Olprinone hydrochloride
KEGG compound C13546
Also called: E 1020

Properties
- Formula: C14H10N4O. HCl
- Exact mass: 286.0621
- Mol weight: 286.71

Cross-references
- CAS: 119615-63-3
- PubChem: 853911
- ChEBI: 34902
- NIKKAJI: J400.169I
